Reaction: 8 FADH2 (MNXM1105762) [side 1] + 8 (9Z)-octadecenoyl-CoA (MNXM1364155) [side 2] = 8 FAD (MNXM1364149) [side 1] + 9 R group 3 Coenzyme A homo sapiens (MNXM6416) [side 2]
Not balanced or not checked. Transport between compartments.
Compounds:
- FADH2 (MNXM1105762; chebi:58307), C27H33N9O15P2, charge -2, SMILES CC1=CC2=C(C=C1C)N(C[C@H](O)[C@H](O)[C@H](O)COP(=O)([O-])OP(=O)([O-])OC[C@H]1O[C@@H](N3C=NC4=C3N=CN=C4N)[C@H](O)[C@@H]1O)C1=C(N2)C(=O)NC(=O)N1
- (9Z)-octadecenoyl-CoA (MNXM1364155; chebi:57387), C39H64N7O17P3S, charge -4, SMILES CCCCCCCC/C=C\CCCCCCCC(=O)SCCNC(=O)CCNC(=O)[C@H](O)C(C)(C)COP(=O)([O-])OP(=O)([O-])OC[C@H]1O[C@@H](N2C=NC3=C2N=CN=C3N)[C@H](O)[C@@H]1OP(=O)([O-])[O-]
- FAD (MNXM1364149; chebi:57692), C27H33N9O15P2, charge 0, SMILES CC1=CC2=C(C=C1C)N(C[C@H](O)[C@H](O)[C@H](O)COP(=O)(O)OP(=O)(O)OC[C@H]1O[C@@H](N3C=NC4=C3N=CN=C4N)[C@H](O)[C@@H]1O)C1=NC(=O)NC(=O)C1=N2
- R group 3 Coenzyme A homo sapiens (MNXM6416; biggM:R3coa_hs)

The same reaction in each source database:
- BiGG: Flavin adenine dinucleotide oxidized [mitochondrion] + 1.125 R group 3 Coenzyme A homo sapiens [cytosol] = Octadecenoyl-CoA (n-C18:1CoA) [cytosol] + Flavin adenine dinucleotide reduced [mitochondrion]

Names: R group artificial flux

Source identifiers: BiGG ARTFR32
MetaNetX MNXR142647
